Causal activity model. Organism: Danio rerio.

1. activity of tmbim4 [mutant phenotype: PMID 33714789]
   is causally upstream of or within regulation of autophagic cell death [mutant phenotype: PMID 33714789]

Gene products: tmbim4

Model: Regulation of autophagy in triclocarbon exposed larvae enabled by tmbim4 Drer